Hydrogen sulfide biosynthesis in Geotalea uraniireducens (strain Rf4) (Geobacter uraniireducens)

Class: Sulfur metabolism

Sub-pathway: sulfite from sulfate
Step 1 of 3: Sulfate adenylyltransferase subunit 2, gene cysD (Gura_3934), UniProt A5G8G3, EC 2.7.7.4
  sulfate + ATP + H(+) = adenosine 5'-phosphosulfate + diphosphate [RHEA:18133]
  Evidence for the pathway: by sequence model
Step 2 of 3: Adenylyl-sulfate kinase, gene cysC (Gura_3831), UniProt A5G863, EC 2.7.1.25
  adenosine 5'-phosphosulfate + ATP = 3'-phosphoadenylyl sulfate + ADP + H(+) [RHEA:24152]
  Function: Catalyzes the synthesis of activated sulfate.
  Evidence for the pathway: by sequence model
